Source: MetaCyc pathway diagram

Processes:
1. an L-alanyl-[tRNAAla] + ditrans,octacis-undecaprenyldiphospho-N-acetyl-(N-acetylglucosaminyl)muramoyl-L-alanyl-γ-D-isoglutaminyl-L-lysyl-D-alanyl-D-alanine => ditrans,octacis-undecaprenyldiphospho-N-acetyl-(N-acetylglucosaminyl)muramoyl-L-alanyl-γ-D-isoglutaminyl-N6-(L-alanyl)-L-lysyl-D-alanyl-D-alanine + H+ + a tRNAAla
   catalysed by: MurM
2. ditrans,octacis-undecaprenyldiphospho-N-acetyl-(N-acetylglucosaminyl)muramoyl-L-alanyl-γ-D-isoglutaminyl-N6-(L-alanyl)-L-lysyl-D-alanyl-D-alanine + an L-alanyl-[tRNAAla] => UDP-N-acetylmuramoyl-L-alanyl-D-isglutaminyl-N6-(L-alanyl-L-alanyl)-L-lysyl-D-alanyl-D-alanine + a tRNAAla + H+
   catalysed by: MurN

The pathway described above is: peptidoglycan cross-bridge biosynthesis III (Enterococcus faecalis)

Identifier: PWY-6462
